TCF7L2
Organism: Homo sapiens
Identifier: Q9NQB0
Protein name: Transcription factor 7-like 2

Regulation collected from pathway and interaction resources:
CTNNB1 (Catenin beta-1) activates TCF7L2 [BioGRID, HINT, HPRD, InnateDB, IntAct, KEGG-MEDICUS, Lit-BM-17, NetPath, SIGNOR, SPIKE, Wang; PMID 11713475, 17050667, 17914096, 11713476, 12861022, 15294866, 15525529, 15684397, 16007074, 16306047, 16442529, 16569639, 16630820, 16724116, 17052462, 17072303, 17283121, 18772112, 19202075, 19816403, 20126258, 22014570, 22056988, 29540185, 30833792, 10080941, 12446687, 16230076, 19304756, 19443654, 21670201, 22155184, 22304967, 26350900, 27902311, 11955446, 9488439, 20492721, 17143293, 17145710, 18391971]
NLK (Serine/threonine-protein kinase NLK) inhibits TCF7L2 [ACSN, NetPath, PhosphoSite, Reactome, SIGNOR, SPIKE, Wang, iPTMnet; PMID 11274345, 14960582, 18855897, 20194509, 12556497, 16714285, 12901858]
CSNK2A2 (Casein kinase II subunit alpha') activates TCF7L2 [HINT, HPRD, HPRD-phos, PhosphoPoint, PhosphoSite, SIGNOR, phosphoELM; PMID 11711551, 30833792, 18452278]
CSNK2A1 (Casein kinase II subunit alpha) activates TCF7L2 [HPRD, HPRD-phos, PhosphoPoint, PhosphoSite, SIGNOR, phosphoELM; PMID 11711551, 18452278]
CTBP1 (C-terminal-binding protein 1) inhibits TCF7L2 [BioGRID, HINT, NetPath, SPIKE, Wang; PMID 12711682, 15525529]
RANBP2 (E3 SUMO-protein ligase RanBP2) activates TCF7L2 [SPIKE; PMID 12727872, 18439914]
SENP2 (Sentrin-specific protease 2) inhibits (majority of sources) or activates TCF7L2 [Cui2007, SPIKE, Wang; PMID 12727872, 18439914]
TNIK (TRAF2 and NCK-interacting protein kinase) activates TCF7L2 [PhosphoSite, REACH, SIGNOR, iPTMnet; PMID 20530691, 33291655]
CTBP2 (C-terminal-binding protein 2) inhibits TCF7L2 [Cui2007, NetPath, Wang; PMID 12711682]
MAD2L2 (Mitotic spindle assembly checkpoint protein MAD2B) inhibits TCF7L2 [Lit-BM-17, Wang; PMID 19443654]
PIAS4 (E3 SUMO-protein ligase PIAS4) activates TCF7L2 [Cui2007, SPIKE, Wang; PMID 12727872]
RNF138 (E3 ubiquitin-protein ligase RNF138) inhibits TCF7L2 [SIGNOR; PMID 16714285]
SMAD2 (SMAD family member 2) activates TCF7L2 [SPIKE; PMID 15292219]
SMAD3 (SMAD family member 3) activates TCF7L2 [SPIKE; PMID 15292219]
SOX17 (Transcription factor SOX-17) inhibits TCF7L2 [SPIKE, Wang; PMID 17875931]
SOX4 (Transcription factor SOX-4) activates TCF7L2 [SPIKE; PMID 17875931]
Signalling regulators without a cited paper, each inhibits TCF7L2: AXIN1, HOXB13 [Wang]
Signalling regulators without a cited paper, each activates TCF7L2: BAG4, GAB2, NR5A1, SMAD4, SRC [Cui2007, Wang]; CSNK1E, FGF13, FOS, JUN [Wang]
AR (Androgen receptor) induces transcription of TCF7L2 [HTRIdb, TRRUST, DoRothEA confidence D; PMID 12799378, 20610535]
EGR1 (Early growth response protein 1) induces transcription of TCF7L2 [ExTRI, NTNU.Curated, PAZAR, DoRothEA confidence D; PMID 22005519]
FOXA2 (Hepatocyte nuclear factor 3-beta) induces transcription of TCF7L2 [ReMap, TRRUST, DoRothEA confidence B; PMID 22951069]
FOXP3 (Forkhead box protein P3) regulates transcription of TCF7L2 [HTRIdb; PMID 20554955]
GATA3 (Trans-acting T-cell-specific transcription factor GATA-3) induces transcription of TCF7L2 [HOCOMOCO, PAZAR, TRRUST, DoRothEA confidence A; PMID 22951069]
HNF4A (Hepatocyte nuclear factor 4-alpha) induces transcription of TCF7L2 [PAZAR, ReMap, TRRUST, DoRothEA confidence A; PMID 22951069]
PAX6 (Paired box protein Pax-6) induces transcription of TCF7L2 [Pavlidis2021; PMID 9784592]
STAT3 (Signal transducer and activator of transcription 3) induces transcription of TCF7L2 [Pavlidis2021; PMID 23295773]
TP53 (Cellular tumor antigen p53) represses transcription of TCF7L2 [PAZAR, TRRUST, DoRothEA confidence A; PMID 14990988]
TP73 (Tumor protein p73) regulates transcription of TCF7L2 [HTRIdb; PMID 21245298]
hsa-miR-26b-5p targets the mRNA of TCF7L2 [miRTarBase; PMID 32579400]
hsa-miR-27a targets the mRNA of TCF7L2 [miRTarBase; PMID 38372101]
Small molecules without a cited paper, each acts on TCF7L2: 5284616 [CancerDrugsDB]
Phosphorylation at Ser58 by CSNK2A2 [HPRD, KEA, PhosphoSite, SIGNOR, phosphoELM; PMID 11711551]; CSNK2A1 [HPRD, KEA, PhosphoSite, SIGNOR, phosphoELM; PMID 11711551]
Phosphorylation at Ser59 by CSNK2A2 [HPRD, KEA, PhosphoSite, SIGNOR, phosphoELM; PMID 11711551, 18452278]; CSNK2A1 [HPRD, KEA, PhosphoSite, SIGNOR, phosphoELM; PMID 11711551, 18452278]
Phosphorylation at Ser60 by CSNK2A2 [HPRD, KEA, PhosphoSite, SIGNOR, phosphoELM; PMID 11711551, 18452278]; CSNK2A1 [HPRD, KEA, PhosphoSite, SIGNOR, phosphoELM; PMID 11711551, 18452278]
Phosphorylation at Ser177 by TNIK [PhosphoSite, REACH, SIGNOR; PMID 20530691, 33291655]
Phosphorylation at Thr201 by NLK [PhosphoSite, Reactome, SIGNOR; PMID 12556497]
Phosphorylation at Thr212 by NLK [PhosphoSite, Reactome, SIGNOR; PMID 12556497]
Binding partners, no direction known: CITED1 [Cui2007, Wang]; DAXX [HINT, HPRD, Lit-BM-17, SPIKE; PMID 16569639, 19563778, 17145710]; DNM1 [Cui2007, Wang]; DOK1 [Cui2007, Wang]; EP300 [HINT, HPRD, InnateDB, Wang; PMID 12446687, 12861022]; EPPK1 [Cui2007, Wang]; EPS8 [Cui2007, Wang]; GIT1 [Cui2007, Wang]; HIC1 [DOMINO, IntAct, SPIKE; PMID 16724116]; JUP [BioGRID, HINT, HPRD, HuRI, SPIKE, Wang; PMID 11711551, 16306047, 17145710]; KHDRBS1 [Cui2007, Wang]; KIT [Cui2007, Wang]; KRT18 [Cui2007, Wang]; PARP1 [HINT, SPIKE; PMID 17283121, 30833792, 17145710]; PITPNA [Cui2007, Wang]; PLD2 [Cui2007, Wang]; PSEN1 [HPRD, SPIKE; PMID 11504726, 16306047, 17145710]; SOS1 [Cui2007, Wang]; SUMO1 [Cui2007, Wang]; VAV3 [Cui2007, Wang]; XRCC5 [HINT, SPIKE; PMID 17283121, 30833792, 17145710]; XRCC6 [HINT, IntAct, SPIKE; PMID 17283121, 30833792, 17145710]

Intercellular roles and location: intracellular
NetPath pathways: Inhibitor of differentiation (ID); Wnt